ESCRT-I complex

Organism: Homo sapiens

Subunits:
Tumor susceptibility gene 101 protein (TSG101, UniProt Q99816). Component of the ESCRT-I complex, a regulator of vesicular trafficking process. Binds to ubiquitinated cargo proteins and is required for the sorting of endocytic ubiquitinated cargos into multivesicular bodies (MVBs). Mediates the association between the ESCRT-0 and ESCRT-I complex. Required for completion of cytokinesis; the function requires CEP55. May be involved in cell growth and differentiation. Acts as a negative growth regulator. Involved in the budding of many viruses through an interaction with viral proteins that contain a late-budding motif P-[ST]-A-P. This interaction is essential for viral particle budding of numerous retroviruses.
Vacuolar protein sorting-associated protein 28 homolog (VPS28, UniProt Q9UK41). Component of the ESCRT-I complex, a regulator of vesicular trafficking process.
Vacuolar protein sorting-associated protein 37C (VPS37C, UniProt A5D8V6). Component of the ESCRT-I complex, a regulator of vesicular trafficking process. Required for the sorting of endocytic ubiquitinated cargos into multivesicular bodies. May be involved in cell growth and differentiation.